probable cytochrome c oxidase assembly factor (PA0113)

Organism: Pseudomonas aeruginosa PAO1
Location: Cytoplasmic Membrane
General function: heme O biosynthetic process
Specific function: prenyltransferase activity, protoheme IX farnesyltransferase activity

Gene Ontology:
Component: integral component of membrane
Function: prenyltransferase activity; protoheme IX farnesyltransferase activity
Process: heme O biosynthetic process